Signed pathway graph from Reactome. Organism: Homo sapiens.

ATP activates or gives rise to (+) ADP; Sema3A:Nrp-1:PlexinA:Fyn:Cdk5:pCRMP's
Sema3A:NP-1:Plexin-A:Fes:CRMP is a complex of FES, ATP, Sema3A:NRP-1:pPlexin-A:Fyn:Fes, CRMP's tetramers
Sema3A:Nrp-1:PlexinA:Fyn is a complex of Sema3A dimer, NRP-1:PlexinA:Fyn
Sema3A:Nrp-1:PlexinA:Fyn:pCdk5 is a complex of ATP, Sema3A:Nrp-1:PlexinA:Fyn, Cdk5:p35
UniProt:P49841-1 GSK3B activates or gives rise to (+) Sema3A:Nrp-1:PlexinA:Fyn:Cdk5:pCRMP's
Sema3A:Nrp-1:PlexinA:Fyn:Cdk5:pCRMP's is a complex of CRMP's tetramers, ATP, Sema3A:Nrp-1:PlexinA:Fyn:pCdk5
Sema3A:Nrp-1:PlexinA:Fyn:Cdk5:pCRMP's activates or gives rise to (+) ADP; Sema3A:Nrp-1:PlexinA:Fyn:Cdk5:pCRMP's
ADP is released or formed from Sema3A:NRP-1:pPlexin-A:Fyn:Fes, Sema3A:Nrp-1:PlexinA:Fyn, Cdk5:p35, CRMP's tetramers, ATP, Sema3A:Nrp-1:PlexinA:Fyn:pCdk5

Genes (2): FES, GSK3B

Pathway: CRMPs in Sema3A signaling